(4aS,10bR)-noroxomaritidine (cpd32947) in ModelSEED biochemistry

formula C16H18NO3, charge 1, mass 271.315; SMILES COc1cc2c(cc1O)C[NH+]1CC[C@@]23C=CC(=O)C[C@H]13; InChIKey VEXDOCFQMVMPHJ-HOTGVXAUSA-O

Synonyms: (10bR,4aS)-noroxomaritidine; (4aS,10bR)-8-hydroxy-9-methoxy-3-oxo-4,4a,5,6-tetrahydro-3H-5,10b-ethanophenanthridin-5-ium

MetaCyc CPD-19434; ChEBI 133995

Formed in:
- NADP + (10bR,4aS)-oxomaritinamine <=> NADPH + H+ + (4aS,10bR)-noroxomaritidine (rxn41895)
- (-)-8-Demethylmaritidine + Acceptor <=> Donor-H2 + (4aS,10bR)-noroxomaritidine (rxn42763)
- O2 + 4'-O-Methylnorbelladine + Reduced flavin <=> 2 H2O + H+ + Flavin + (4aS,10bR)-noroxomaritidine (rxn43050, EC 1.14.19.50)
- O2 + 4'-O-Methylnorbelladine + reduced [NADPH--hemoprotein reductase] <=> 2 H2O + H+ + (4aS,10bR)-noroxomaritidine + oxidized [NADPH--hemoprotein reductase] (rxn53110)